Caption: Septal GLP-1R regulates motivated behavior. GLP-1R-expressing GABAergic septal neurons modulate cellular activity following stimulation. GLP-1Rs are present in both somata and terminals of these neurons (; ) that form inhibitory synapses with GABAergic interneurons in the VTA (). Their inhibition, in turn, leads to activation of dopaminergic VTA neurons via disinhibition. Hence, this dLS–VTA pathway controls drug-induced behaviors such as locomotor sensitization and drug seeking. DA, dopamine. Adapted from ).
Paper: Septal Glucagon-Like Peptide 1 Receptor Expression Determines Suppression of Cocaine-Induced Behavior. Anne E Harasta, et al. Neuropsychopharmacology. 2015 Jul;40(8):1969-1978. PMC4839521, F5
Pathway figure: Septal GLP-1R regulates motivated behavior
